sotorasib (part 2 of 4)
Homo sapiens, Comparative Toxicogenomics Database, MeSH C000706028

- [sotorasib co-treated with trametinib co-treated with NVP-BKM120] results in decreased expression of EFNA3 mRNA (PMID 36139627)
- [sotorasib co-treated with trametinib co-treated with NVP-BKM120] results in increased expression of EGF mRNA (PMID 36139627)
- [sotorasib co-treated with trametinib co-treated with NVP-BKM120] results in decreased expression of EIF4E3 mRNA (PMID 36139627)
- [sotorasib co-treated with trametinib co-treated with NVP-BKM120] results in increased expression of ELF5 mRNA (PMID 36139627)
- [sotorasib co-treated with trametinib co-treated with NVP-BKM120] results in decreased expression of ELMOD1 mRNA (PMID 36139627)
- [sotorasib co-treated with trametinib co-treated with NVP-BKM120] results in decreased expression of ENO2 mRNA (PMID 36139627)
- [sotorasib co-treated with trametinib co-treated with NVP-BKM120] results in increased expression of ENO4 mRNA (PMID 36139627)
- [sotorasib co-treated with trametinib co-treated with NVP-BKM120] results in increased expression of ENPP1 mRNA (PMID 36139627)
- [sotorasib co-treated with trametinib co-treated with NVP-BKM120] results in decreased expression of ENTPD2 mRNA (PMID 36139627)
- [sotorasib co-treated with trametinib co-treated with NVP-BKM120] results in increased expression of EOLA1-DT mRNA (PMID 36139627)
- [sotorasib co-treated with trametinib co-treated with NVP-BKM120] results in decreased expression of EPAS1 mRNA (PMID 36139627)
- [sotorasib co-treated with trametinib co-treated with NVP-BKM120] results in decreased expression of EPHA3 mRNA (PMID 36139627)
- [sotorasib co-treated with trametinib co-treated with NVP-BKM120] results in decreased expression of EPHA8 mRNA (PMID 36139627)
- [sotorasib co-treated with trametinib co-treated with NVP-BKM120] results in decreased expression of EPPK1 mRNA (PMID 36139627)
- [sotorasib co-treated with trametinib co-treated with NVP-BKM120] results in increased expression of ERAP1 mRNA (PMID 36139627)
- [sotorasib co-treated with trametinib co-treated with NVP-BKM120] results in increased expression of ERAP2 mRNA (PMID 36139627)
- [sotorasib co-treated with trametinib co-treated with NVP-BKM120] results in decreased expression of ERFL mRNA (PMID 36139627)
- [sotorasib co-treated with trametinib co-treated with NVP-BKM120] results in decreased expression of ERO1A mRNA (PMID 36139627)
- [sotorasib co-treated with trametinib co-treated with NVP-BKM120] results in decreased expression of ESRP1 mRNA (PMID 36139627)
- [sotorasib co-treated with trametinib co-treated with NVP-BKM120] results in increased expression of ETV2 mRNA (PMID 36139627)
- [sotorasib co-treated with trametinib co-treated with NVP-BKM120] results in decreased expression of ETV4 mRNA (PMID 36139627)
- [sotorasib co-treated with trametinib co-treated with NVP-BKM120] results in decreased expression of EVI2A mRNA (PMID 36139627)
- [sotorasib co-treated with trametinib co-treated with NVP-BKM120] results in decreased expression of EWSAT1 mRNA (PMID 36139627)
- [sotorasib co-treated with trametinib co-treated with NVP-BKM120] results in increased expression of EXOC3L1 mRNA (PMID 36139627)
- [sotorasib co-treated with trametinib co-treated with NVP-BKM120] results in increased expression of EXOC3L4 mRNA (PMID 36139627)
- [sotorasib co-treated with trametinib co-treated with NVP-BKM120] results in decreased expression of EXPH5 mRNA (PMID 36139627)
- [sotorasib co-treated with trametinib co-treated with NVP-BKM120] results in decreased expression of F2RL1 mRNA (PMID 36139627)
- [sotorasib co-treated with trametinib co-treated with NVP-BKM120] results in increased expression of FAM107B mRNA (PMID 36139627)
- [sotorasib co-treated with trametinib co-treated with NVP-BKM120] results in increased expression of FAM111B mRNA (PMID 36139627)
- [sotorasib co-treated with trametinib co-treated with NVP-BKM120] results in increased expression of FAM186B mRNA (PMID 36139627)
- [sotorasib co-treated with trametinib co-treated with NVP-BKM120] results in decreased expression of FAM241A mRNA (PMID 36139627)
- [sotorasib co-treated with trametinib co-treated with NVP-BKM120] results in increased expression of FAT2 mRNA (PMID 36139627)
- [sotorasib co-treated with trametinib co-treated with NVP-BKM120] results in increased expression of FATE1 mRNA (PMID 36139627)
- [sotorasib co-treated with trametinib co-treated with NVP-BKM120] results in decreased expression of FBXO36 mRNA (PMID 36139627)
- [sotorasib co-treated with trametinib co-treated with NVP-BKM120] results in increased expression of FDXR mRNA (PMID 36139627)
- [sotorasib co-treated with trametinib co-treated with NVP-BKM120] results in decreased expression of FGF19 mRNA (PMID 36139627)
- [sotorasib co-treated with trametinib co-treated with NVP-BKM120] results in decreased expression of FHIP1A mRNA (PMID 36139627)
- [sotorasib co-treated with trametinib co-treated with NVP-BKM120] results in decreased expression of FIRRE mRNA (PMID 36139627)
- [sotorasib co-treated with trametinib co-treated with NVP-BKM120] results in decreased expression of FKBP1C mRNA (PMID 36139627)
- [sotorasib co-treated with trametinib co-treated with NVP-BKM120] results in decreased expression of FLACC1 mRNA (PMID 36139627)
- [sotorasib co-treated with trametinib co-treated with NVP-BKM120] results in decreased expression of FLNC mRNA (PMID 36139627)
- [sotorasib co-treated with trametinib co-treated with NVP-BKM120] results in decreased expression of FMN1 mRNA (PMID 36139627)
- [sotorasib co-treated with trametinib co-treated with NVP-BKM120] results in decreased expression of FNDC11 mRNA (PMID 36139627)
- [sotorasib co-treated with trametinib co-treated with NVP-BKM120] results in increased expression of FOXD4 mRNA (PMID 36139627)
- [sotorasib co-treated with trametinib co-treated with NVP-BKM120] results in decreased expression of FOXQ1 mRNA (PMID 36139627)
- [sotorasib co-treated with trametinib co-treated with NVP-BKM120] results in decreased expression of FPGT-TNNI3K mRNA (PMID 36139627)
- [sotorasib co-treated with trametinib co-treated with NVP-BKM120] results in decreased expression of FRMD4B mRNA (PMID 36139627)
- [sotorasib co-treated with trametinib co-treated with NVP-BKM120] results in decreased expression of FSCN1 mRNA (PMID 36139627)
- [sotorasib co-treated with trametinib co-treated with NVP-BKM120] results in increased expression of FYB2 mRNA (PMID 36139627)
- [sotorasib co-treated with trametinib co-treated with NVP-BKM120] results in decreased expression of GAB2 mRNA (PMID 36139627)
- [sotorasib co-treated with trametinib co-treated with NVP-BKM120] results in decreased expression of GAD1 mRNA (PMID 36139627)
- [sotorasib co-treated with trametinib co-treated with NVP-BKM120] results in decreased expression of GAL3ST1 mRNA (PMID 36139627)
- [sotorasib co-treated with trametinib co-treated with NVP-BKM120] results in increased expression of GALNT7 mRNA (PMID 36139627)
- [sotorasib co-treated with trametinib co-treated with NVP-BKM120] results in increased expression of GAS6 mRNA (PMID 36139627)
- [sotorasib co-treated with trametinib co-treated with NVP-BKM120] results in increased expression of GAS6-DT mRNA (PMID 36139627)
- [sotorasib co-treated with trametinib co-treated with NVP-BKM120] results in decreased expression of GASK1B mRNA (PMID 36139627)
- [sotorasib co-treated with trametinib co-treated with NVP-BKM120] results in decreased expression of GBP2 mRNA (PMID 36139627)
- [sotorasib co-treated with trametinib co-treated with NVP-BKM120] results in decreased expression of GCAWKR mRNA (PMID 36139627)
- [sotorasib co-treated with trametinib co-treated with NVP-BKM120] results in decreased expression of GCKR mRNA (PMID 36139627)
- [sotorasib co-treated with trametinib co-treated with NVP-BKM120] results in decreased expression of GCNT3 mRNA (PMID 36139627)
- [sotorasib co-treated with trametinib co-treated with NVP-BKM120] results in increased expression of GDAP1 mRNA (PMID 36139627)
- [sotorasib co-treated with trametinib co-treated with NVP-BKM120] results in increased expression of GHR mRNA (PMID 36139627)
- [sotorasib co-treated with trametinib co-treated with NVP-BKM120] results in decreased expression of GIPC3 mRNA (PMID 36139627)
- [sotorasib co-treated with trametinib co-treated with NVP-BKM120] results in decreased expression of GIPR mRNA (PMID 36139627)
- [sotorasib co-treated with trametinib co-treated with NVP-BKM120] results in decreased expression of GJB3 mRNA (PMID 36139627)
- [sotorasib co-treated with trametinib co-treated with NVP-BKM120] results in decreased expression of GJB4 mRNA (PMID 36139627)
- [sotorasib co-treated with trametinib co-treated with NVP-BKM120] results in decreased expression of GLDC mRNA (PMID 36139627)
- [sotorasib co-treated with trametinib co-treated with NVP-BKM120] results in decreased expression of GLUL mRNA (PMID 36139627)
- [sotorasib co-treated with trametinib co-treated with NVP-BKM120] results in decreased expression of GPNMB mRNA (PMID 36139627)
- [sotorasib co-treated with trametinib co-treated with NVP-BKM120] results in decreased expression of GPR146 mRNA (PMID 36139627)
- [sotorasib co-treated with trametinib co-treated with NVP-BKM120] results in increased expression of GPR37L1 mRNA (PMID 36139627)
- [sotorasib co-treated with trametinib co-treated with NVP-BKM120] results in increased expression of GPR39 mRNA (PMID 36139627)
- [sotorasib co-treated with trametinib co-treated with NVP-BKM120] results in decreased expression of GPR87 mRNA (PMID 36139627)
- [sotorasib co-treated with trametinib co-treated with NVP-BKM120] results in decreased expression of GRAMD1B mRNA (PMID 36139627)
- [sotorasib co-treated with trametinib co-treated with NVP-BKM120] results in decreased expression of GRB7 mRNA (PMID 36139627)
- [sotorasib co-treated with trametinib co-treated with NVP-BKM120] results in decreased expression of GRIN2D mRNA (PMID 36139627)
- [sotorasib co-treated with trametinib co-treated with NVP-BKM120] results in increased expression of GSDMC mRNA (PMID 36139627)
- [sotorasib co-treated with trametinib co-treated with NVP-BKM120] results in increased expression of GTF2IRD2 mRNA (PMID 36139627)
- [sotorasib co-treated with trametinib co-treated with NVP-BKM120] results in decreased expression of GUCA1B mRNA (PMID 36139627)
- [sotorasib co-treated with trametinib co-treated with NVP-BKM120] results in increased expression of H1-2 mRNA (PMID 36139627)
- [sotorasib co-treated with trametinib co-treated with NVP-BKM120] results in increased expression of H2AC11 mRNA (PMID 36139627)
- [sotorasib co-treated with trametinib co-treated with NVP-BKM120] results in increased expression of H2AC13 mRNA (PMID 36139627)
- [sotorasib co-treated with trametinib co-treated with NVP-BKM120] results in increased expression of H2AC6 mRNA (PMID 36139627)
- [sotorasib co-treated with trametinib co-treated with NVP-BKM120] results in increased expression of H3C10 mRNA (PMID 36139627)
- [sotorasib co-treated with trametinib co-treated with NVP-BKM120] results in increased expression of H3C2 mRNA (PMID 36139627)
- [sotorasib co-treated with trametinib co-treated with NVP-BKM120] results in increased expression of H4C14 mRNA (PMID 36139627)
- [sotorasib co-treated with trametinib co-treated with NVP-BKM120] results in increased expression of H4C8 mRNA (PMID 36139627)
- [sotorasib co-treated with trametinib co-treated with NVP-BKM120] results in increased expression of HAL mRNA (PMID 36139627)
- [sotorasib co-treated with trametinib co-treated with NVP-BKM120] results in decreased expression of HAPLN2 mRNA (PMID 36139627)
- [sotorasib co-treated with trametinib co-treated with NVP-BKM120] results in increased expression of HAS3 mRNA (PMID 36139627)
- [sotorasib co-treated with trametinib co-treated with NVP-BKM120] results in decreased expression of HBEGF mRNA (PMID 36139627)
- [sotorasib co-treated with trametinib co-treated with NVP-BKM120] results in increased expression of HECW2 mRNA (PMID 36139627)
- [sotorasib co-treated with trametinib co-treated with NVP-BKM120] results in increased expression of HERC6 mRNA (PMID 36139627)
- [sotorasib co-treated with trametinib co-treated with NVP-BKM120] results in increased expression of HEY1 mRNA (PMID 36139627)
- [sotorasib co-treated with trametinib co-treated with NVP-BKM120] results in decreased expression of HEYL mRNA (PMID 36139627)
- [sotorasib co-treated with trametinib co-treated with NVP-BKM120] results in decreased expression of HIC1 mRNA (PMID 36139627)
- [sotorasib co-treated with trametinib co-treated with NVP-BKM120] results in decreased expression of HILPDA mRNA (PMID 36139627)
- [sotorasib co-treated with trametinib co-treated with NVP-BKM120] results in decreased expression of HIVEP2 mRNA (PMID 36139627)
- [sotorasib co-treated with trametinib co-treated with NVP-BKM120] results in decreased expression of HK2 mRNA (PMID 36139627)
- [sotorasib co-treated with trametinib co-treated with NVP-BKM120] results in decreased expression of HKDC1 mRNA (PMID 36139627)
- [sotorasib co-treated with trametinib co-treated with NVP-BKM120] results in increased expression of HLA-DPA1 mRNA (PMID 36139627)
- [sotorasib co-treated with trametinib co-treated with NVP-BKM120] results in increased expression of HOGA1 mRNA (PMID 36139627)
- [sotorasib co-treated with trametinib co-treated with NVP-BKM120] results in decreased expression of HOXA13 mRNA (PMID 36139627)
- [sotorasib co-treated with trametinib co-treated with NVP-BKM120] results in decreased expression of HOXB9 mRNA (PMID 36139627)
- [sotorasib co-treated with trametinib co-treated with NVP-BKM120] results in increased expression of HOXC4 mRNA (PMID 36139627)
- [sotorasib co-treated with trametinib co-treated with NVP-BKM120] results in decreased expression of HPCAL4 mRNA (PMID 36139627)
- [sotorasib co-treated with trametinib co-treated with NVP-BKM120] results in decreased expression of HS3ST3B1 mRNA (PMID 36139627)
- [sotorasib co-treated with trametinib co-treated with NVP-BKM120] results in decreased expression of HSD17B14 mRNA (PMID 36139627)
- [sotorasib co-treated with trametinib co-treated with NVP-BKM120] results in increased expression of HSPA1A mRNA (PMID 36139627)
- [sotorasib co-treated with trametinib co-treated with NVP-BKM120] results in increased expression of HTRA1 mRNA (PMID 36139627)
- [sotorasib co-treated with trametinib co-treated with NVP-BKM120] results in increased expression of HUNK mRNA (PMID 36139627)
- [sotorasib co-treated with trametinib co-treated with NVP-BKM120] results in decreased expression of HYAL1 mRNA (PMID 36139627)
- [sotorasib co-treated with trametinib co-treated with NVP-BKM120] results in increased expression of IFI35 mRNA (PMID 36139627)
- [sotorasib co-treated with trametinib co-treated with NVP-BKM120] results in decreased expression of IFNLR1 mRNA (PMID 36139627)
- [sotorasib co-treated with trametinib co-treated with NVP-BKM120] results in decreased expression of IGF2BP3 mRNA (PMID 36139627)
- [sotorasib co-treated with trametinib co-treated with NVP-BKM120] results in decreased expression of IGFBP1 mRNA (PMID 36139627)
- [sotorasib co-treated with trametinib co-treated with NVP-BKM120] results in decreased expression of IL1B mRNA (PMID 36139627)
- [sotorasib co-treated with trametinib co-treated with NVP-BKM120] results in decreased expression of IL1RAPL1 mRNA (PMID 36139627)
- [sotorasib co-treated with trametinib co-treated with NVP-BKM120] results in decreased expression of IL6R mRNA (PMID 36139627)
- [sotorasib co-treated with trametinib co-treated with NVP-BKM120] results in increased expression of INKA1 mRNA (PMID 36139627)
- [sotorasib co-treated with trametinib co-treated with NVP-BKM120] results in decreased expression of INPP5D mRNA (PMID 36139627)
- [sotorasib co-treated with trametinib co-treated with NVP-BKM120] results in increased expression of INSYN1 mRNA (PMID 36139627)
- [sotorasib co-treated with trametinib co-treated with NVP-BKM120] results in decreased expression of IQANK1 mRNA (PMID 36139627)
- [sotorasib co-treated with trametinib co-treated with NVP-BKM120] results in increased expression of IQCN mRNA (PMID 36139627)
- [sotorasib co-treated with trametinib co-treated with NVP-BKM120] results in decreased expression of IRAK2 mRNA (PMID 36139627)
- [sotorasib co-treated with trametinib co-treated with NVP-BKM120] results in increased expression of IRF1 mRNA (PMID 36139627)
- [sotorasib co-treated with trametinib co-treated with NVP-BKM120] results in decreased expression of ISM2 mRNA (PMID 36139627)
- [sotorasib co-treated with trametinib co-treated with NVP-BKM120] results in decreased expression of ITGA10 mRNA (PMID 36139627)
- [sotorasib co-treated with trametinib co-treated with NVP-BKM120] results in decreased expression of ITGA2 mRNA (PMID 36139627)
- [sotorasib co-treated with trametinib co-treated with NVP-BKM120] results in decreased expression of ITGAX mRNA (PMID 36139627)
- [sotorasib co-treated with trametinib co-treated with NVP-BKM120] results in decreased expression of ITGB3 mRNA (PMID 36139627)
- [sotorasib co-treated with trametinib co-treated with NVP-BKM120] results in decreased expression of ITGB4 mRNA (PMID 36139627)
- [sotorasib co-treated with trametinib co-treated with NVP-BKM120] results in decreased expression of ITGB8-AS1 mRNA (PMID 36139627)
- [sotorasib co-treated with trametinib co-treated with NVP-BKM120] results in decreased expression of JAK3 mRNA (PMID 36139627)
- [sotorasib co-treated with trametinib co-treated with NVP-BKM120] results in decreased expression of JAM2 mRNA (PMID 36139627)
- [sotorasib co-treated with trametinib co-treated with NVP-BKM120] results in decreased expression of KCNJ4 mRNA (PMID 36139627)
- [sotorasib co-treated with trametinib co-treated with NVP-BKM120] results in decreased expression of KCNK5 mRNA (PMID 36139627)
- [sotorasib co-treated with trametinib co-treated with NVP-BKM120] results in decreased expression of KDM7A mRNA (PMID 36139627)
- [sotorasib co-treated with trametinib co-treated with NVP-BKM120] results in decreased expression of KIAA1755 mRNA (PMID 36139627)
- [sotorasib co-treated with trametinib co-treated with NVP-BKM120] results in decreased expression of KIF17 mRNA (PMID 36139627)
- [sotorasib co-treated with trametinib co-treated with NVP-BKM120] results in decreased expression of KLF7 mRNA (PMID 36139627)
- [sotorasib co-treated with trametinib co-treated with NVP-BKM120] results in increased expression of KLHDC7A mRNA (PMID 36139627)
- [sotorasib co-treated with trametinib co-treated with NVP-BKM120] results in increased expression of KLHDC7B mRNA (PMID 36139627)
- KRAS protein affects the reaction [sotorasib results in decreased phosphorylation of MAPK1 protein] (PMID 31666701)
- KRAS protein affects the reaction [sotorasib results in decreased phosphorylation of MAPK3 protein] (PMID 31666701)
- KRAS protein mutant form results in increased susceptibility to sotorasib (PMID 31666701)
- [sotorasib co-treated with trametinib co-treated with NVP-BKM120] results in increased expression of KRT15 mRNA (PMID 36139627)
- [sotorasib co-treated with trametinib co-treated with NVP-BKM120] results in increased expression of KRT7 mRNA (PMID 36139627)
- [sotorasib co-treated with trametinib co-treated with NVP-BKM120] results in increased expression of KRT86 mRNA (PMID 36139627)
- [sotorasib co-treated with trametinib co-treated with NVP-BKM120] results in decreased expression of LAD1 mRNA (PMID 36139627)
- [sotorasib co-treated with trametinib co-treated with NVP-BKM120] results in decreased expression of LAMA2 mRNA (PMID 36139627)
- [sotorasib co-treated with trametinib co-treated with NVP-BKM120] results in decreased expression of LAMA4 mRNA (PMID 36139627)
- [sotorasib co-treated with trametinib co-treated with NVP-BKM120] results in decreased expression of LAMC2 mRNA (PMID 36139627)
- [sotorasib co-treated with trametinib co-treated with NVP-BKM120] results in increased expression of LAPTM5 mRNA (PMID 36139627)
- [sotorasib co-treated with trametinib co-treated with NVP-BKM120] results in decreased expression of LASTR mRNA (PMID 36139627)
- [sotorasib co-treated with trametinib co-treated with NVP-BKM120] results in increased expression of LAT2 mRNA (PMID 36139627)
- [sotorasib co-treated with trametinib co-treated with NVP-BKM120] results in decreased expression of LCP1 mRNA (PMID 36139627)
- [sotorasib co-treated with trametinib co-treated with NVP-BKM120] results in decreased expression of LDLR mRNA (PMID 36139627)
- [sotorasib co-treated with trametinib co-treated with NVP-BKM120] results in decreased expression of LDLRAD1 mRNA (PMID 36139627)
- [sotorasib co-treated with trametinib co-treated with NVP-BKM120] results in increased expression of LDLRAD4 mRNA (PMID 36139627)
- [sotorasib co-treated with trametinib co-treated with NVP-BKM120] results in decreased expression of LEMD1 mRNA (PMID 36139627)
- [sotorasib co-treated with trametinib co-treated with NVP-BKM120] results in decreased expression of LGALS9 mRNA (PMID 36139627)
- [sotorasib co-treated with trametinib co-treated with NVP-BKM120] results in decreased expression of LGI3 mRNA (PMID 36139627)
- [sotorasib co-treated with trametinib co-treated with NVP-BKM120] results in decreased expression of LHX1 mRNA (PMID 36139627)
- [sotorasib co-treated with trametinib co-treated with NVP-BKM120] results in decreased expression of LHX6 mRNA (PMID 36139627)
- [sotorasib co-treated with trametinib co-treated with NVP-BKM120] results in increased expression of LINC00106 mRNA (PMID 36139627)
- [sotorasib co-treated with trametinib co-treated with NVP-BKM120] results in increased expression of LINC00506 mRNA (PMID 36139627)
- [sotorasib co-treated with trametinib co-treated with NVP-BKM120] results in decreased expression of LINC00654 mRNA (PMID 36139627)
- [sotorasib co-treated with trametinib co-treated with NVP-BKM120] results in decreased expression of LINC00659 mRNA (PMID 36139627)
- [sotorasib co-treated with trametinib co-treated with NVP-BKM120] results in increased expression of LINC00680 mRNA (PMID 36139627)
- [sotorasib co-treated with trametinib co-treated with NVP-BKM120] results in decreased expression of LINC00707 mRNA (PMID 36139627)
- [sotorasib co-treated with trametinib co-treated with NVP-BKM120] results in decreased expression of LINC00887 mRNA (PMID 36139627)
- [sotorasib co-treated with trametinib co-treated with NVP-BKM120] results in increased expression of LINC01132 mRNA (PMID 36139627)
- [sotorasib co-treated with trametinib co-treated with NVP-BKM120] results in decreased expression of LINC01356 mRNA (PMID 36139627)
- [sotorasib co-treated with trametinib co-treated with NVP-BKM120] results in increased expression of LINC01801 mRNA (PMID 36139627)
- [sotorasib co-treated with trametinib co-treated with NVP-BKM120] results in decreased expression of LINC01844 mRNA (PMID 36139627)
- [sotorasib co-treated with trametinib co-treated with NVP-BKM120] results in increased expression of LINC01852 mRNA (PMID 36139627)
- [sotorasib co-treated with trametinib co-treated with NVP-BKM120] results in increased expression of LINC01963 mRNA (PMID 36139627)
- [sotorasib co-treated with trametinib co-treated with NVP-BKM120] results in increased expression of LINC02102 mRNA (PMID 36139627)
- [sotorasib co-treated with trametinib co-treated with NVP-BKM120] results in increased expression of LINC02449 mRNA (PMID 36139627)
- [sotorasib co-treated with trametinib co-treated with NVP-BKM120] results in increased expression of LINC02593 mRNA (PMID 36139627)
- [sotorasib co-treated with trametinib co-treated with NVP-BKM120] results in increased expression of LINC02643 mRNA (PMID 36139627)
- [sotorasib co-treated with trametinib co-treated with NVP-BKM120] results in decreased expression of LINC02649 mRNA (PMID 36139627)
- [sotorasib co-treated with trametinib co-treated with NVP-BKM120] results in decreased expression of LINC02724 mRNA (PMID 36139627)
- [sotorasib co-treated with trametinib co-treated with NVP-BKM120] results in increased expression of LINC03033 mRNA (PMID 36139627)
